ROS regulates endometrial breakdown through the NFKB-Cox-2 signaling
Mouse model of menstruation: An indispensable tool to investigate the mechanisms of menstruation and gynaecological diseases. Ting Liu, et al. Mol Med Rep. 2020 Dec;22(6):4463-4474. PMC7646730, F2

ROS regulates endometrial breakdown through the NF-κB-Cox-2 signaling. Progesterone withdrawal may lead to increased ROS, which will activate the NF-B-Cox-2 signal through the classic IKK-dependent pathway and increase Cox-2. At the same time, the NF-κB signaling also regulates chemokinens, cytokines and matrix metalloproteinases, thereby promoting the breakdown of the endometrium and the formation of menstruation. ROS, reactive oxygen species; NF-κB, nuclear factor-κB; Cox-2, cyclooxygenase 2.

Candidate Homo sapiens genes, from OCR of the figure and alias matching: NFKB1, NFKB2, REL, RELA, RELB
